Kinetic measurements of one enzymatic reaction
SARS-CoV-2: RNA-directed RNA polymerase (EC 2.7.7.48), rep (P0DTD1). Source: Remdesivir is a direct-acting antiviral that inhibits RNA-dependent RNA polymerase from severe acute respiratory syndrome coronavirus 2 with high potency (PMID 32284326).
  - forward direction; rate law Michaelis-Menten; recombinant; pH 8, 30 °C; Km(2'-Fluoro-dCTP) 2e-08 ± 3e-09 M, Vmax 0.6 ± 0.036, concentration(unknown compound) 1e-07 M, Vmax/Km(2'-Fluoro-dCTP) 37 ± 8.5, concentration(2'-Fluoro-dCTP) 0 to 0.0001 M

Reaction: RNA + 2'-Fluoro-dCTP <-> Diphosphate + RNA (SABIO-RK)